GXYLT1 (Homo sapiens): relations recorded in Comparative Toxicogenomics Database
This database curates links between chemicals and genes. Its gene-to-gene pairs are inferred by rule, often only because both genes are linked to the same chemical, so the cited papers may not show a direct effect.

GXYLT1 has its expression controlled by INS [PMID 28628672].
GXYLT1 is affected by 2,3,7,8-tetrachlorodibenzodioxine [PMID 20106945, 21632981, 33387578]; 2,4,6-tribromophenol [PMID 31675489]; 2,4-dibromophenyl 2,4,6-tribromophenyl ether [PMID 31675489]; 3,3',5,5'-tetrabromobisphenol A [PMID 31675489]; 3-isobutyl-1-methyl-7H-xanthine [PMID 28628672]; 4,4'-sulfonyldiphenol [PMID 28628672]; CGP 52608 [PMID 28238834]; Resveratrol [PMID 23557933]; aflatoxin B1 [PMID 19770486, 22100608]; aflatoxin M1 [PMID 30928695]; aristolochic acid A [PMID 33212167]; benzo[a]pyrene [PMID 22228805, 26238291]; benzo[a]pyrene diol epoxide I [PMID 26238291]; bisphenol A [PMID 33376534]; cadmium atom [PMID 24376830]; crotonaldehyde [PMID 20471460]; cyclosporin A [PMID 19770486, 25562108]; decabromodiphenyl ether [PMID 31675489]; dexamethasone [PMID 28628672]; dicrotophos [PMID 28302478]; ethyl methanesulfonate [PMID 23649840]; formaldehyde [PMID 20655997, 23649840]; fulvestrant [PMID 31601247]; indometacin [PMID 28628672]; ivermectin [PMID 32959892].
GXYLT1 is affected by leflunomide [PMID 28988120]; methyl methanesulfonate [PMID 23649840]; methylmercury chloride [PMID 28001369]; paracetamol [PMID 22230336, 33387578]; perfluorooctane-1-sulfonic acid [PMID 27153767]; perfluorooctanoic acid [PMID 26879310]; picoxystrobin [PMID 33512557]; temozolomide [PMID 31758290]; testosterone [PMID 33359661]; thimerosal [PMID 27188386]; urethane [PMID 28818685]; valproic acid [PMID 29154799]; vorinostat [PMID 27188386].
GXYLT1 is in a complex with RORA.